Regulon: IolR regulon
Species: Thermotoga neapolitana DSM 4359
Database: RegPrecise 3
Biological process: Inositol utilization
Regulator family: ROK
Regulator locus tag: CTN_0258
Regulog: IolR - Thermotogales
Regulator type: Transcription factor
Regulation mode: repressor
Size: 6 genes in 1 operons
Method: comparative genomics reconstruction; positions are relative to the first gene's start codon

Regulated operons:
Operon iolR-iolM-iolN-iolG-iolK-iolO
  Site: GTTGGTTAGTAAATGAAAACAAA at -40 (score 6.3)
  iolR (CTN_0258): Regulator of myo-inositol utilization InoR, ROK family
  iolM (CTN_0257): Inosose dehydrogenase
  iolN (CTN_0256): Keto-inosose hydrolase
  iolG (CTN_0255): Myo-inositol 2-dehydrogenase 1 (EC 1.1.1.18)
  iolK (CTN_0254): Novel inositol-related kinase, PfkB family (EC 2.7.1.12)
  iolO (CTN_0253): 5-keto-L-gluconate epimerase
